Menaquinone biosynthesis in Burkholderia pseudomallei (strain 668)

Class: Quinol/quinone metabolism

Sub-pathway: menaquinol from 1,4-dihydroxy-2-naphthoate
Step 2 of 2: Ubiquinone/menaquinone biosynthesis C-methyltransferase UbiE, gene ubiE (BURPS668_0667), UniProt A3N5U8, EC 2.1.1.163, 2.1.1.201
  a 2-demethylmenaquinol + S-adenosyl-L-methionine = a menaquinol + S-adenosyl-L-homocysteine + H(+) [RHEA:42640]
  a 2-methoxy-6-(all-trans-polyprenyl)benzene-1,4-diol + S-adenosyl-L-methionine = a 5-methoxy-2-methyl-3-(all-trans-polyprenyl)benzene-1,4-diol + S-adenosyl-L-homocysteine + H(+) [RHEA:28286]
  Function: Methyltransferase required for the conversion of demethylmenaquinol (DMKH2) to menaquinol (MKH2) and the conversion of 2-polyprenyl-6-methoxy-1,4-benzoquinol (DDMQH2) to 2-polyprenyl-3-methyl-6-methoxy-1,4-benzoquinol (DMQH2).
  Evidence for the pathway: by sequence model
